Organism: Mus musculus
Source: CORUM
Cell line: mouse embryonal carcinoma cell line P19
Purification: coimmunoprecipitation
Reference: PMID 18273060

Subunits (2):
- Grb7 (growth factor receptor bound protein 7): Growth factor receptor-bound protein 7
- Tia1 (cytotoxic granule-associated RNA binding protein 1): Nucleolysin TIA-1

Complex: Grb7-Tia1 complex
Cells form stress granules (SGs) in response to environmental stresses, which constitute cytoplasmic domains where mRNAs are stored and translation is halted. Growth factor receptor-bound protein 7 (Grb7), an RNA-binding, translational regulator, was identified as an integral component of SG. The amount of co-precipitated Grb7/TIA-1 complex increased in stressed cultures (to 135% of the normal condition) but decreased in cultures during recovery (to 51% of the stressed condition).
Functions: response to stress; stress granule assembly; stress granule disassembly
